mir-26a
Signalling relations curated in SPIKE. Organism: Homo sapiens.

- Family with members: MIR26A2, MIR26A1
- Member of: MIR26/F (family)
- Downstream: mir-26a inhibits (-) EZH2 [Wong 2008, PMID 18281287]
- Downstream: mir-26a inhibits (-) SMAD1 [Luzi 2008, PMID 18197755]